Transport systems of one family in the Transporter Classification Database (Putative transport proteins).

Uncharacterized protein of 177 aas and 5 TMSs.
Example: UP of Candidatus Prometheoarchaeum syntrophicum
Protein: WP_147664275 - WP_147664275.1 hypothetical protein - Candidatus Prometheoarchaeum syntrophicum - 5 TMS

Uncharacterized protein of 165 aas and 5 TMSs
Example: UP of Mycoplasma sp.
Protein: OLA93058 - OLA93058.1 hypothetical protein BHW63_03075 - Mycoplasma sp. CAG:611_25_7 - 5 TMS

Uncharacterized protein of 178 aas and 5 TMSs
Example: UP of Candidatus Odinarchaeota archaeon LCB_4 (hot springs metagenome)
Protein: OLS18358.1 - hypothetical protein OdinLCB4_15970 - Candidatus Odinarchaeota archaeon LCB_4 - 5 TMS

This is The 5 TMS Uncharacterized Archaeal/Bacterial Protein-13 (UABP13) Family (TC 9.B.402).